Dgkz, diacylglycerol kinase zeta (Mus musculus)
===============================================

Lipid-related gene in the LIPID MAPS Proteome Database (LMP002453). Gene ID 104418. UniProt A2AHK0, Q80UP3.

Synonyms: E130307B02Rik; ENSMUSG00000075035; F730209L11Rik; mDGK[z]
Map Location: 2 E1 2
Catalytic Activity: ATP + 1,2-diacyl-sn-glycerol = ADP + 1,2- diacyl-sn-glycerol 3-phosphate.
Similarity: Belongs to the eukaryotic diacylglycerol kinase family.
Similarity: Contains 1 DAGKc domain.
Similarity: Contains 2 ANK repeats.
GO function: ATP binding (IEA); diacylglycerol kinase activity (IEA); enzyme inhibitor activity (IDA); lipid kinase activity (IEA); NAD+ kinase activity (IEA)
GO process: intracellular signal transduction (IEA); mitotic G1 DNA damage checkpoint (IEA); negative regulation of catalytic activity (IDA); negative regulation of mitotic cell cycle (IEA); negative regulation of Ras protein signal transduction (IMP); protein kinase C-activating G-protein coupled receptor signaling pathway (IEA)
GO component: lamellipodium (IEA); nucleus (IEA)
Domains: ATP-NAD kinase-like domain; Ankyrin repeat; Ankyrin repeat-containing domain; Diacylglycerol kinase, accessory domain; Diacylglycerol kinase, catalytic domain; Protein kinase C-like, phorbol ester/diacylglycerol-binding domain